Fmod
Organism: Mus musculus
Protein name: Fibromodulin

Receptors in cell-cell communication lists:
Q91YU7: listed by OmniPath ligrecextra; inhibition; PMID 8093006
Tgfb1 (Transforming growth factor beta-1 proprotein): listed by OmniPath ligrecextra; inhibition; PMID 8093006, 16189514
Tgfb2 (Transforming growth factor beta-2 proprotein): listed by OmniPath ligrecextra; inhibition; PMID 8093006